EC 1.2.1.4: aldehyde dehydrogenase (NADP+) (BRENDA) (part 1 of 2)
Reaction: an aldehyde + NADP+ + H2O = a carboxylate + NADPH + H+
Class: Oxidoreductases > Acting on the aldehyde or oxo group of donors > With NAD+ or NADP+ as acceptor
Synonyms: AKR1A4, aldehyde dehydrogenase (NADP+), aldehyde dehydrogenase 3A1, aldehyde reductase, ALDH, ALDH1, ALDH3A1, AlDHPyr1147, dehydrogenase, aldehyde (nicotinamide adenine dinucleotide phosphate), Kvbeta2, NADP dependent aldehyde dehydrogenase, NADP-acetaldehyde dehydrogenase, NADP-dependent aldehyde dehydrogenase, Seegmiller enzyme
BRENDA pathways: 4-hydroxymandelate degradation; Entner Doudoroff pathway; acetate fermentation; aerobic toluene degradation; cyclohexanol degradation; degradation of pentoses; non-pathway related; propanol degradation
KEGG pathways: Aminobenzoate degradation; Biosynthesis of secondary metabolites; Chloroalkane and chloroalkene degradation; Glycolysis / Gluconeogenesis; Glyoxylate and dicarboxylate metabolism; Methane metabolism; Microbial metabolism in diverse environments; Pyruvate metabolism
MetaCyc pathways: 1,2-dichloroethane degradation; 4-coumarate degradation (aerobic); 4-coumarate degradation (anaerobic); 4-hydroxymandelate degradation; 4-methylphenol degradation to protocatechuate; D-arabinose degradation II; L-carnitine degradation II; cyclohexanol degradation; cytosolic NADPH production (yeast); ethanol degradation II; ethanol degradation III; ethanol degradation IV; ethylene glycol degradation; formaldehyde oxidation IV (thiol-independent); hypotaurine degradation; isopropylamine degradation; mandelate degradation I; methanol oxidation to carbon dioxide; mitochondrial NADPH production (yeast); nylon-6 oligomer degradation; pyruvate fermentation to acetate VIII

Protein in Acinetobacter calcoaceticus: studied in [Aurich 1987, Aurich 1985a, Aurich 1985b]
Natural substrates and products in Acinetobacter calcoaceticus: inducible enzyme [Aurich 1987, Aurich 1985a]; enzyme is involved in the oxidation of alkanes [Aurich 1985b]
Substrates and products in Acinetobacter calcoaceticus: butanal + NADP+ + H2O -> butyrate + NADPH + H+ [Aurich 1987]; decanal + NADP+ -> decanoate + NADPH [Aurich 1987, Aurich 1985a]; heptanal + NADP+ -> heptanoate + NADPH [Aurich 1987]; hexanal + NADP+ -> hexanoate + NADPH [Aurich 1987]; nonanal + NAD+ + H2O <=> nonanoate + NADH + H+ [Aurich 1987]; octanal + NADP+ + H2O -> octanoate + NADPH + H+ [Aurich 1987]; pentanal + NADP+ -> pentanoate + NADPH [Aurich 1987]
Cofactors in Acinetobacter calcoaceticus: NADP+ (reaction with NAD+ is less than 1% of the activity with NADP+) [Aurich 1987]; NADP+ [Aurich 1985a, Aurich 1985b]
Activators (+) in Acinetobacter calcoaceticus: butyric acid ethyl ester [Aurich 1987]
Inhibitors (-) in Acinetobacter calcoaceticus: 1,10-phenanthroline (non-competitive) [Aurich 1987]; BO33- (non-competitive) [Aurich 1987]; Butanal (substrate inhibition) [Aurich 1987]; Chloralhydrate (non-competitive) [Aurich 1987]; CN- (non-competitive) [Aurich 1987]; Cu2+ (non-competitive) [Aurich 1987]; decanal (substrate inhibition) [Aurich 1987]; diisopropylfluorophosphate (non-competitive) [Aurich 1987]; EDTA (non-competitive) [Aurich 1987]; Fe2+ (non-competitive) [Aurich 1987]; hexanal (substrate inhibition) [Aurich 1987]; mercaptoethanol (non-competitive) [Aurich 1987]; NADPH (product inhibition) [Aurich 1987]; octanal (substrate inhibition) [Aurich 1987]; PCMB (non-competitive) [Aurich 1987]; Phenylmethylsulfonylfluoride (non-competitive) [Aurich 1987]; Sn2+ (non-competitive) [Aurich 1987]; lauryl sarcosine (inactivation at high concentrations) [Aurich 1985a]; sodium deoxycholate (inactivation at high concentrations) [Aurich 1985a]; Triton X-100 (inactivation at high concentrations) [Aurich 1985a]; in unilamellar liposomes produced by phosphatidylcholine, the enzyme activity decreases to 1% or less of the original activity. About 10% of the original activity can be preserved in unilamellar liposomes prepared from bacterial phospholipids [Aurich 1985b]
Ki in Acinetobacter calcoaceticus: 0.0000000014 mM for PCMB [Aurich 1987]; 0.0055 mM for 1,10-phenanthroline [Aurich 1987]; 0.0095 mM for Chloralhydrate [Aurich 1987]; 0.027 mM for EDTA [Aurich 1987]; 0.035 mM for decanal [Aurich 1987]; 0.1 mM for octanal [Aurich 1987]; 0.22 mM for NADPH [Aurich 1987]; 1 mM for hexanal [Aurich 1987]; 7.5 mM for Butanal [Aurich 1987]
KM in Acinetobacter calcoaceticus: 0.0015 mM for decanal [Aurich 1987]; 0.0039 mM for Nonanal [Aurich 1987]; 0.0093 mM for octanal [Aurich 1987]; 0.055 mM for Heptanal [Aurich 1987]; 0.056 mM for NADP+ (reaction with heptanal) [Aurich 1987]; 0.064 mM for NADP+ (reaction with nonanal) [Aurich 1987]; 0.077 mM for NADP+ (reaction with pentanal) [Aurich 1987]; 0.087 mM for NADP+ (reaction with octanal) [Aurich 1987]; 0.1 mM for NADP+ (reaction with decanal) [Aurich 1987]; 0.14 mM for NADP+ (reaction with butanal) [Aurich 1987]; 0.21 mM for NADP+ (reaction with hexanal) [Aurich 1987]; 0.46 mM for hexanal [Aurich 1987]; 0.92 mM for pentanal [Aurich 1987]; 1.6 mM for Butanal [Aurich 1987]; Km-values of NADP+ and decanal as a function of the lauryl sarcosin concentration [Aurich 1985a]
Localisation in Acinetobacter calcoaceticus: membrane [Aurich 1987, Aurich 1985a]; membrane (intracytoplasmic membrane) [Aurich 1985b]
pH optimum in Acinetobacter calcoaceticus: 9-10.5 [Aurich 1987]
pH range in Acinetobacter calcoaceticus: 8-11.5 (pH 8.5: about 60% of maximal activity, pH 11.5: about 80% of maximal activity) [Aurich 1987]

Protein in Saccharomyces cerevisiae: studied in [Seegmiller 1953, Jacobson 1974, Dickinson 1996, Mukhopadhyay 2013]; ALD6 (P54115) [Zhang 2020, Lee 2018]
Natural substrates and products in Saccharomyces cerevisiae: enzyme is partly repressed during growth on glucose [Jacobson 1974]; acetaldehyde + NADP+ -> acetate + NADPH [Mukhopadhyay 2013]; acetaldehyde + NADP+ -> acetate + NADPH + H+ [Zhang 2020, Lee 2018]; formaldehyde + NADP+ -> formate + NADPH + H+ [Lee 2018]
Substrates and products in Saccharomyces cerevisiae: acetaldehyde + NADP+ + H2O -> acetate + NADPH + H+ [Seegmiller 1953]; formaldehyde + NADP+ + H2O -> formate + NADPH + H+ [Seegmiller 1953]; glycolaldehyde + NADP+ + H2O -> glycolate + NADPH + H+ [Seegmiller 1953]; propanal + NADP+ + H2O -> propionate + NADPH + H+ [Seegmiller 1953]; acetaldehyde + NAD+ -> acetate + NADH + H+ [Lee 2018]; formaldehyde + NAD+ -> formate + NADH + H+ [Lee 2018]; NADH/formaldehyde detection by luminescence assay using Vibrio fischeri [Lee 2018]
Cofactors in Saccharomyces cerevisiae: NADP+ (0.1-0.4% of the activity with NADP+) [Seegmiller 1953]; NADP+ [Jacobson 1974, Dickinson 1996, Lee 2018]; NADP+ (preferred cofactor) [Mukhopadhyay 2013]; NADP+ (dependent on) [Zhang 2020]; NAD+ [Lee 2018]
Metals and ions in Saccharomyces cerevisiae: Ba2+ (activates) [Seegmiller 1953]; Ca2+ (activates) [Seegmiller 1953]; Mg2+ (activates) [Seegmiller 1953, Jacobson 1974, Dickinson 1996, Zhang 2020]; Mn2+ (activates) [Seegmiller 1953]; Mg2+ (the enzyme is activated by Mg2+) [Lee 2018]
Inhibitors (-) in Saccharomyces cerevisiae: Disulfiram (potent and rapid) [Dickinson 1996]; pyridoxal 5'-phosphate [Dickinson 1996]
KM in Saccharomyces cerevisiae: 0.014 mM for NADP+ [Seegmiller 1953]; 0.035 mM for acetaldehyde [Seegmiller 1953]; 2.2 mM for glycolaldehyde [Seegmiller 1953]
Specific activity in Saccharomyces cerevisiae: 24 µmol/min/mg [Dickinson 1996]; 0.00312 µmol/min/mg (native enzyme, with NAD+ as cofactor, pH and temperature not specified in the publication) [Mukhopadhyay 2013]; 0.00315 µmol/min/mg (mutant enzyme A200E, with NAD+ as cofactor, pH and temperature not specified in the publication) [Mukhopadhyay 2013]; 0.0113 µmol/min/mg (mutant enzyme A200E/V210Q, with NAD+ as cofactor, pH and temperature not specified in the publication) [Mukhopadhyay 2013]; 0.012 µmol/min/mg (mutant enzyme A200E/V210Q, with NADP+ as cofactor, pH and temperature not specified in the publication) [Mukhopadhyay 2013]; 0.06 µmol/min/mg (mutant enzyme A200E, with NADP+ as cofactor, pH and temperature not specified in the publication) [Mukhopadhyay 2013]; 3 µmol/min/mg (native enzyme, with NADP+ as cofactor, pH and temperature not specified in the publication) [Mukhopadhyay 2013]
Function in Saccharomyces cerevisiae: evolution (physiological function of the regulatory mechanism for NAD+-dependent ALDHs via cysteine oxidation and vicinal disulfide formation using yeast Ald4 (EC 1.2.1.5) and Ald6. While both enzymes convert aldehyde to acetate and are important for yeast ethanol metabolism, they differ in cofactor utilization and the regulatory mechanism. Ald4 prefers NAD+ while Ald6 is NADP+-dependent. The regulation of activity via disulfide formation between the catalytic cysteine and adjacent regulatory cysteine is only present in the NAD+-dependent Ald4, but not in the NADP+-dependent Ald6. This regulatory mechanism for Ald4 ensures the fast inactivation of Ald4 upon oxidation and the reactivation upon reduction) [Zhang 2020]; metabolism (isozymes Ald4, Ald5 and Ald6 play important roles in yeast survival when using ethanol as the carbon source. Both Ald4 and Ald5 preferentially use NAD+ as cofactors in cells while Ald6 only utilizes NADP+. With ethanol as the carbon source, the pentose phosphate pathway, a major pathway to generate NADPH, is shut down as the substrate is not available) [Zhang 2020]; physiological function (Ald6 converts aldehyde to acetate and are important for yeast ethanol metabolism Ald6 is utilized as a major pathway for NADPH production. Instead of cysteine, Ald6 has a serine next to the active site cysteine. As the regulatory cysteine inactivates Ald4 during oxidative stress, we hypothesized that under oxidative stress, Ald6 remains active while Ald4 is inactivated, thus diverting all acetaldehyde to Ald6 for the production of NADPH. This way, yeast can survive oxidative stress better) [Zhang 2020]
Localisation in Saccharomyces cerevisiae: cytosol [Jacobson 1974, Dickinson 1996, Mukhopadhyay 2013, Zhang 2020, Lee 2018]
Variants in Saccharomyces cerevisiae: A200E (the mutant shows strongly reduced activity (50fold) with NADP+ compared to the wild type enzyme) [Mukhopadhyay 2013]; A200E/V210Q (the mutant shows strongly reduced activity (250fold) with NADP+ and about 3fold increased activity with NAD+ compared to the wild type enzyme) [Mukhopadhyay 2013]; construction of an enzyme mutant with deletion of the catalytic residues [Lee 2018]
Subunits in Saccharomyces cerevisiae: tetramer (4 * 58000, SDS-PAGE) [Dickinson 1996]
Molecular weight in Saccharomyces cerevisiae: 58000 Da (4 * 58000, SDS-PAGE) [Dickinson 1996]; 190000 Da (gel filtration) [Dickinson 1996]
pH optimum in Saccharomyces cerevisiae: 7.5-8 [Seegmiller 1953]
pH range in Saccharomyces cerevisiae: 6.8-8.7 (about 50% of maximal activity at pH 6.8 and 8.0) [Seegmiller 1953]
pH stability in Saccharomyces cerevisiae: 4.8-7 (completely stable in dilute solutions for 4 h) [Dickinson 1996]; 8 (half-life : 1 h, unstable above) [Dickinson 1996]
Cloning in Saccharomyces cerevisiae: expressed in Escherichia coli BL21 cells [Mukhopadhyay 2013]; gene ALD6, recombinant overexpression of wild-type and mutant GFP-tagged enzymes in Saccharomyces cerevisiae strain MBTL-SYL-1 cytosol [Lee 2018]
Purification in Saccharomyces cerevisiae: nickel affinity column chromatography [Mukhopadhyay 2013]
Names used in Saccharomyces cerevisiae: Seegmiller enzyme [Jacobson 1974]; ALDH1 [Mukhopadhyay 2013]; NADP dependent aldehyde dehydrogenase [Mukhopadhyay 2013]; ALD6 [Zhang 2020]; NADP+-dependent Ald6 [Zhang 2020]; aldehyde dehydrogenase 6 [Lee 2018]; ALDH1F1 [Lee 2018]; ALDH6 [Lee 2018]

Protein in Acetobacter aceti: aldehyde dehydrogenase a, b, c, d, and e [Muraoka 1980]; IFO 3281, IFO 3283, IFO 3284 [Adachi 1980]
Substrates and products in Acetobacter aceti: acetaldehyde + NADP+ + H2O -> acetate + NADPH + H+ (enzyme a, b, c, d and e) [Muraoka 1980]; benzaldehyde + NADP+ -> benzoate + NADPH (enzyme b and e) [Muraoka 1980]; butanal + NADP+ + H2O -> butyrate + NADPH + H+ (n-butanal, enzyme a, b, c, d and e) [Muraoka 1980]; crotonaldehyde + NADP+ -> crotonate + NADPH (weak, enzyme a, b and c) [Muraoka 1980]; formaldehyde + NADP+ + H2O -> formate + NADPH + H+ (weak activity with enzyme a, b, d and e) [Muraoka 1980]; glyceraldehyde + NADP+ -> glycerate + NADPH (weak, enzyme a, b and d) [Muraoka 1980]; heptanal + NADP+ -> heptanoate + NADPH (n-heptanal, enzyme b, c and e) [Muraoka 1980]; octanal + NADP+ + H2O -> octanoate + NADPH + H+ (n-octanal, enzyme b, c, d and e) [Muraoka 1980]; pentanal + NADP+ -> pentanoate + NADPH (n-pentanal, enzyme a, b, c, d and e) [Muraoka 1980]; propanal + NADP+ + H2O -> propionate + NADPH + H+ (enzyme a, b, c, d and e) [Muraoka 1980]; acetaldehyde + NADP+ + H2O -> acetate + NADPH + H+ [Adachi 1980]; butanal + NADP+ + H2O -> butyrate + NADPH + H+ [Adachi 1980]; propanal + NADP+ + H2O -> propionate + NADPH + H+ [Adachi 1980]
Cofactors in Acetobacter aceti: NADP+ [Muraoka 1980, Adachi 1980]
Metals and ions in Acetobacter aceti: Co2+ (1 mM, slight stimulation of enzyme c) [Muraoka 1980]; Mg2+ (0.1 mM, 1.5-2.0fold stimulation) [Muraoka 1980]; Mn2+ (0.1 mM, 1.5-2.0fold stimulation) [Muraoka 1980]; Mg2+ [Adachi 1980]; Mn2+ [Adachi 1980]
Inhibitors (-) in Acetobacter aceti: 1,10-phenanthroline (enzyme a, b, c, d and e) [Muraoka 1980]; Co2+ (1 mM, enzyme a and e) [Muraoka 1980]; diphosphate (enzyme a, b, c, d and e) [Muraoka 1980]; EDTA (enzyme a, b, c, d and e) [Muraoka 1980]; Fe2+ (0.1 mM, enzyme a, b, c, d and e) [Muraoka 1980]; ferricyanide (enzyme a, b, c and e) [Muraoka 1980]; monoiodoacetate (enzyme a, b, c, d and e) [Muraoka 1980]; PCMB (enzyme a, b, c, d and e) [Muraoka 1980]; Sodium arsenate (enzyme b, c and d) [Muraoka 1980]; Sodium azide (enzyme b, c and d) [Muraoka 1980]; Zn2+ (0.1 mM, enzyme a, b, c, d and e) [Muraoka 1980]; monoiodoacetate [Adachi 1980]; PCMB [Adachi 1980]
Subunits in Acetobacter aceti: monomer (1 * 58000, enzyme c, SDS-PAGE) [Muraoka 1980]; monomer (1 * 70000, enzyme e, SDS-PAGE) [Muraoka 1980]; monomer (1 * 87000, enzyme d, SDS-PAGE) [Muraoka 1980]; monomer (1 * 82000, enzyme b, SDS-PAGE) [Muraoka 1980]; monomer (1 * 65000, enzyme a, SDS-PAGE) [Muraoka 1980]
Molecular weight in Acetobacter aceti: 58000 Da (1 * 58000, enzyme c, SDS-PAGE) [Muraoka 1980]; 65000 Da (1 * 65000, enzyme a, SDS-PAGE) [Muraoka 1980]; 70000 Da (1 * 70000, enzyme e, SDS-PAGE) [Muraoka 1980]; 82000 Da (1 * 82000, enzyme b, SDS-PAGE) [Muraoka 1980]; 87000 Da (1 * 87000, enzyme d, SDS-PAGE) [Muraoka 1980]
pH stability in Acetobacter aceti: 8-9 (most stable from pH 8.0 to pH 9.0) [Muraoka 1980]
Thermal stability in Acetobacter aceti: 50 °C (stable up to) [Muraoka 1980]; 60 °C (loss of activity above) [Muraoka 1980]
Purification in Acetobacter aceti: aldehyde dehydrogenase a, b, c, d, and e [Muraoka 1980]

Protein in Mus musculus: studied in [Estey 2007, Lassen 2007]; Akr1a1 (Q540D7) [Short 2006]
Natural substrates and products in Mus musculus: an aldehyde + NADP+ + H2O -> an acid + NADPH + H+ [Estey 2007, Short 2006]
Substrates and products in Mus musculus: 4-hydroxy-2-nonenal + NADP+ + H2O -> (2E)-4-hydroxynon-2-enoate + NADPH + H+ [Estey 2007]; trans-2-hexenal + NADP+ + H2O -> (2E)-hex-2-enoate + NADPH + H+ [Estey 2007]; trans-2-nonenal + NADP+ + H2O -> (2E)-non-2-enoate + NADPH + H+ [Estey 2007]; trans-2-octenal + NADP+ + H2O -> (2E)-oct-2-enoate + NADPH + H+ [Estey 2007]; trans,trans-muconaldehyde + NADP+ + H2O -> trans,trans-muconic acid + NADPH + H+ [Short 2006]; 4-hydroxy-2-nonenal + NADP+ -> (2E)-4-hydroxynon-2-enoate + NADPH + H+ [Lassen 2007]; benzaldehyde + NADP+ -> benzoate + NADPH + H+ [Lassen 2007]; malondialdehyde + NADP+ -> ? (poor substrate) [Lassen 2007]; propionaldehyde + NADP+ -> propionate + NADPH + H+ (poor substrate) [Lassen 2007]
Cofactors in Mus musculus: NADPH [Estey 2007, Short 2006]; NADP+ [Lassen 2007]
Inhibitors (-) in Mus musculus: ALDH3A1 is inactivated and covalently cross-linked by direct UV-exposure [Estey 2007]
KM in Mus musculus: 0.012 mM for trans-2-nonenal (purified ALDH3A1) [Estey 2007]; 0.035 mM for trans-2-octenal (purified ALDH3A1) [Estey 2007]; 0.045 mM for 4-hydroxy-2-nonenal (purified recombinant human ALDH3A1) [Estey 2007]; 0.056 mM for 4-hydroxy-2-nonenal (in the cytosolic extracts of the ALDH3A1-transfected HCE cells) [Estey 2007]; 0.155 mM for trans-2-hexenal (purified ALDH3A1) [Estey 2007]; 0.015 mM for muconaldehyde [Short 2006]
Specific activity in Mus musculus: 0.853 µmol/min/mg (wild type enzyme from cornea, using propionaldehyde and NAD+ as substrates) [Lassen 2007]; 3.43 µmol/min/mg (wild type enzyme from cornea, using NADP+ and benzaldehyde as substrates) [Lassen 2007]
Localisation in Mus musculus: cytosol [Estey 2007]
Source tissue in Mus musculus: RAW-264.7 cell (murine macrophages) [Estey 2007]; liver [Short 2006]; cornea [Lassen 2007]; undetectable in the lens [Lassen 2007]
Molecular weight in Mus musculus: 37000 Da (predicted) [Short 2006]; 51000 Da (SDS-PAGE) [Lassen 2007]
pH optimum in Mus musculus: 7.4 (activity assay) [Short 2006]
Temperature optimum in Mus musculus: 37 °C (activity assay) [Short 2006]
pI in Mus musculus: 7.2 [Short 2006]
Cloning in Mus musculus: into the pET28a vector for expression in Escherichia coli [Short 2006]
Purification in Mus musculus: using a Q-sepharose anion exchange column for enzyme preparation of mouse liver, using nickel agarose affinity chromatography for purification of recombinant protein [Short 2006]
Application in Mus musculus: medicine (ALDH3A1 contributes to the detoxification of various aldehydes produced in response to oxidative stress) [Estey 2007]
Names used in Mus musculus: aldehyde dehydrogenase (NADP+) [Estey 2007, Short 2006]; aldehyde dehydrogenase 3A1 [Estey 2007, Lassen 2007]; ALDH3A1 [Estey 2007, Lassen 2007]; AKR1A4 [Short 2006]; aldehyde reductase [Short 2006]

Protein in Paenarthrobacter nicotinovorans: studied in [Mihasan 2013]
Substrates and products in Paenarthrobacter nicotinovorans: acetaldehyde + NADP+ + H2O -> acetate + NADPH + H+ [Mihasan 2013]; benzaldehyde + NADP+ + H2O -> benzoate + NADPH + H+ [Mihasan 2013]; butyraldehyde + NAD+ + H2O -> butyrate + NADH + H+ [Mihasan 2013]; butyraldehyde + NADP+ + H2O -> butyrate + NADPH + H+ [Mihasan 2013]; formaldehyde + NADP+ + H2O -> formate + NADPH + H+ [Mihasan 2013]; glutaraldehyde + NADP+ + H2O -> glutarate + NADPH + H+ [Mihasan 2013]; glyceraldehyde + NADP+ + H2O -> glycerate + NADPH + H+ [Mihasan 2013]; propionaldehyde + NADP+ + H2O -> propanoate + NADPH + H+ [Mihasan 2013]
Cofactors in Paenarthrobacter nicotinovorans: NAD+ (preference for NADP+) [Mihasan 2013]; NADP+ (preference for NADP+) [Mihasan 2013]
KM in Paenarthrobacter nicotinovorans: 0.0022 mM for NADP+ (pH 8.4, 28°C, cosubstrate butyraldehyde) [Mihasan 2013]; 0.11 mM for Glutaraldehyde (pH 8.4, 28°C, cosubstrate NADP+) [Mihasan 2013]; 0.15 mM for Butyraldehyde (pH 8.4, 28°C, cosubstrate NADP+) [Mihasan 2013]; 0.65 mM for glyceraldehyde (pH 8.4, 28°C, cosubstrate NADP+) [Mihasan 2013]; 1.26 mM for NAD+ (pH 8.4, 28°C, cosubstrate butyraldehyde) [Mihasan 2013]; 1.5 mM for propionaldehyde (pH 8.4, 28°C, cosubstrate NADP+) [Mihasan 2013]; 2.1 mM for benzaldehyde (pH 8.4, 28°C, cosubstrate NADP+) [Mihasan 2013]; 2.5 mM for acetaldehyde (pH 8.4, 28°C, cosubstrate NADP+) [Mihasan 2013]; 4.2 mM for formaldehyde (pH 8.4, 28°C, cosubstrate NADP+) [Mihasan 2013]
kcat in Paenarthrobacter nicotinovorans: 0.33 s-1 for formaldehyde (pH 8.4, 28°C, cosubstrate NADP+) [Mihasan 2013]; 0.65 s-1 for Butyraldehyde (pH 8.4, 28°C, cosubstrate NADP+) [Mihasan 2013]; 0.75 s-1 for acetaldehyde (pH 8.4, 28°C, cosubstrate NADP+) [Mihasan 2013]; 1.02 s-1 for NADP+ (pH 8.4, 28°C, cosubstrate butyraldehyde) [Mihasan 2013]; 1.2 s-1 for propionaldehyde (pH 8.4, 28°C, cosubstrate NADP+) [Mihasan 2013]; 1.35 s-1 for glyceraldehyde (pH 8.4, 28°C, cosubstrate NADP+) [Mihasan 2013]; 3.1 s-1 for NAD+ (pH 8.4, 28°C, cosubstrate butyraldehyde) [Mihasan 2013]; 3.92 s-1 for Glutaraldehyde (pH 8.4, 28°C, cosubstrate NADP+) [Mihasan 2013]; 4.52 s-1 for benzaldehyde (pH 8.4, 28°C, cosubstrate NADP+) [Mihasan 2013]
kcat/KM in Paenarthrobacter nicotinovorans: 0.09 mM-1 s-1 for formaldehyde (pH 8.4, 28°C, cosubstrate NADP+) [Mihasan 2013]; 0.2 mM-1 s-1 for glyceraldehyde (pH 8.4, 28°C, cosubstrate NADP+) [Mihasan 2013]; 0.21 mM-1 s-1 for benzaldehyde (pH 8.4, 28°C, cosubstrate NADP+) [Mihasan 2013]; 0.3 mM-1 s-1 for acetaldehyde (pH 8.4, 28°C, cosubstrate NADP+) [Mihasan 2013]; 0.35 mM-1 s-1 for Glutaraldehyde (pH 8.4, 28°C, cosubstrate NADP+) [Mihasan 2013]; 0.43 mM-1 s-1 for Butyraldehyde (pH 8.4, 28°C, cosubstrate NADP+) [Mihasan 2013]; 0.8 mM-1 s-1 for propionaldehyde (pH 8.4, 28°C, cosubstrate NADP+) [Mihasan 2013]; 2.4 mM-1 s-1 for NAD+ (pH 8.4, 28°C, cosubstrate butyraldehyde) [Mihasan 2013]; 46 mM-1 s-1 for NADP+ (pH 8.4, 28°C, cosubstrate butyraldehyde) [Mihasan 2013]
Cloning in Paenarthrobacter nicotinovorans: expressed in Escherichia coli [Mihasan 2013]
Names used in Paenarthrobacter nicotinovorans: ALDH [Mihasan 2013]

Protein in Pseudomonas aeruginosa: studied in [Vandecasteele 1982, Guerrillot 1977]
Substrates and products in Pseudomonas aeruginosa: acetaldehyde + NADP+ + H2O -> acetate + NADPH + H+ [Vandecasteele 1982, Guerrillot 1977]; heptanal + NADP+ -> heptanoate + NADPH [Vandecasteele 1982, Guerrillot 1977]; hexanal + NADP+ -> hexanoate + NADPH [Vandecasteele 1982, Guerrillot 1977]; pentanal + NADP+ -> pentanoate + NADPH [Vandecasteele 1982, Guerrillot 1977]; tetradecanal + NADP+ -> tetradecanoate + NADPH [Vandecasteele 1982, Guerrillot 1977]; butanal + NADP+ + H2O -> butyrate + NADPH + H+ [Guerrillot 1977]; decanal + NADP+ -> decanoate + NADPH [Guerrillot 1977]; dodecanal + NADP+ + H2O -> dodecanoate + NADPH + H+ [Guerrillot 1977]; formaldehyde + NADP+ + H2O -> formate + NADPH + H+ [Guerrillot 1977]; nonanal + NADP+ + H2O <=> nonanoate + NADPH + H+ [Guerrillot 1977]; octanal + NADP+ + H2O -> octanoate + NADPH + H+ [Guerrillot 1977]; propanal + NADP+ + H2O -> propionate + NADPH + H+ [Guerrillot 1977]; tridecanal + NADP+ -> tridecanoate + NADPH [Guerrillot 1977]; undecanal + NADP+ -> undecanoate + NADPH [Guerrillot 1977]
Cofactors in Pseudomonas aeruginosa: NADP+ [Vandecasteele 1982, Guerrillot 1977]
Metals and ions in Pseudomonas aeruginosa: K+ (activates) [Guerrillot 1977]
Inhibitors (-) in Pseudomonas aeruginosa: o-Iodosobenzoate (1 mM, 3 min, complete inhibition) [Guerrillot 1977]; p-hydroxymercuribenzoate (0.1 mM, 3 min, complete inhibition) [Guerrillot 1977]; Sodium acetate (1 mM, 92% inhibition) [Guerrillot 1977]
KM in Pseudomonas aeruginosa: 0.015 mM for Tetradecanal [Vandecasteele 1982, Guerrillot 1977]; 0.065 mM for NADP+ (reaction with pentanal) [Vandecasteele 1982, Guerrillot 1977]; 0.25 mM for hexanal [Vandecasteele 1982, Guerrillot 1977]; 0.435 mM for pentanal [Vandecasteele 1982, Guerrillot 1977]; 35 mM for acetaldehyde [Vandecasteele 1982, Guerrillot 1977]; influence of pH-value and buffer of the Km-value for hexanal [Guerrillot 1977]; 0.01 mM for dodecanal [Guerrillot 1977]; 0.016 mM for Undecanal [Guerrillot 1977]; 0.023 mM for decanal [Guerrillot 1977]; 0.023 mM for tridecanal [Guerrillot 1977]; 0.025 mM for Nonanal [Guerrillot 1977]; 0.062 mM for octanal [Guerrillot 1977]; 0.108 mM for Heptanal [Guerrillot 1977]; 2.2 mM for Butanal [Guerrillot 1977]; 11 mM for propanal [Guerrillot 1977]
Molecular weight in Pseudomonas aeruginosa: 215000 Da (gel filtration) [Vandecasteele 1982, Guerrillot 1977]
Storage in Pseudomonas aeruginosa: -8°C, 12% loss of activity after 6 months [Vandecasteele 1982]; -8°C, 16% glycerol, 1 mM dithiothreitol, 12% loss of activity after 6 months [Guerrillot 1977]

Protein in Thermoplasma acidophilum: Ta0439 (Q9HL01) [Gmelch 2020]
Substrates and products in Thermoplasma acidophilum: D-glyceraldehyde + NADP+ -> D-glycerate + NADPH + H+ [Gmelch 2020]; no activity with acetaldehyde [Gmelch 2020]
Cofactors in Thermoplasma acidophilum: increased to preferred activity of enzyme mutants with NAD+ compared to NADP+ in contrast to wild-type enzyme [Gmelch 2020]; NADP+ (the wild-type enzyme strongly prefers NADP+, negligible activity with NAD+) [Gmelch 2020]
Inhibitors (-) in Thermoplasma acidophilum: D-glyceraldehyde (substrate inhibition) [Gmelch 2020]
Ki in Thermoplasma acidophilum: 1.25 mM for D-glyceraldehyde (pH 7.3, temperature not specified in the publication, wild-type enzyme) [Gmelch 2020]; 3.8 mM for D-glyceraldehyde (pH 7.3, temperature not specified in the publication, mutant D176S/S206K/M262I) [Gmelch 2020]; 31.2 mM for D-glyceraldehyde (pH 7.3, temperature not specified in the publication, mutant D176S/S206K/M262I/W271Y/W275V) [Gmelch 2020]
Function in Thermoplasma acidophilum: structural modeling and docking, the three-dimensional structure of wild-type TaALDH is modeled using the available crystal structure of the triple mutant TaALDH F34M/Y399C/S405N (PDB ID 5M4X) as a template, molecular dynamics simulations [Gmelch 2020]
Variants in Thermoplasma acidophilum: D176S (site-directed mutagenesis, the mutation results in increased activity with NAD+ compared to NADP+ and the wild-type enzyme) [Gmelch 2020]; D176S/M262I (site-directed mutagenesis, the mutation results in increased activity with NAD+ compared to NADP+ and the wild-type enzyme) [Gmelch 2020]; D176S/S206K (site-directed mutagenesis, the mutation results in increased activity with NAD+ compared to NADP+ and the wild-type enzyme) [Gmelch 2020]; D176S/S206K/M262I (site-directed mutagenesis, the mutation results in increased activity with NAD+ compared to NADP+ and the wild-type enzyme) [Gmelch 2020]; D176S/S206K/M262I/W271Y/W275V (site-directed mutagenesis, the mutation results in increased activity with NAD+ compared to NADP+ and the wild-type enzyme) [Gmelch 2020]; F34M/Y399C/S405N (site-directed mutagenesis, crystal structure analysis) [Gmelch 2020]; M262I (site-directed mutagenesis, the mutation results in 30% higher activity with NAD+ compared to wild-type enzyme, the surface mutation M262I has influence on the solubility) [Gmelch 2020]; random mutagenesis approach for the aldehyde dehydrogenase of Thermoplasma acidophilum (TaALDH) to increase volumetric activity and slightly improve NAD+ acceptance. Roughly 450 mutants do not show any activity, and around 400 mutants have an activity below the template (M33) threshold. Saturation mutagenesis of the residues at the entrance of the substrate pocket can eliminate substrate inhibition. Molecular dynamics simulations show a significant gain of flexibility at the cofactor binding site for the final variant [Gmelch 2020]; S175E (site-directed mutagenesis, the mutation results in increased activity with NAD+ compared to NADP+ and the wild-type enzyme) [Gmelch 2020]; S175E/D176S (site-directed mutagenesis, the mutation results in increased activity with NAD+ compared to NADP+ and the wild-type enzyme) [Gmelch 2020]; S175E/D176S/M262I (site-directed mutagenesis, the mutation results in increased activity with NAD+ compared to NADP+ and the wild-type enzyme) [Gmelch 2020]; S175E/D176S/S206K (site-directed mutagenesis, the mutation results in increased activity with NAD+ compared to NADP+ and the wild-type enzyme) [Gmelch 2020]; S175E/D176S/S206K/M262I (site-directed mutagenesis, the mutation results in increased activity with NAD+ compared to NADP+ and the wild-type enzyme) [Gmelch 2020]; S175E/M262I (site-directed mutagenesis, the mutation results in increased activity with NAD+ compared to NADP+ and the wild-type enzyme) [Gmelch 2020]
Variants in Thermoplasma acidophilum: S175E/S206K (site-directed mutagenesis, the mutation results in increased activity with NAD+ compared to NADP+ and the wild-type enzyme) [Gmelch 2020]; S175E/S206K/M262I (site-directed mutagenesis, the mutation results in increased activity with NAD+ compared to NADP+ and the wild-type enzyme) [Gmelch 2020]; S206K (site-directed mutagenesis, the mutation results in increased activity with NAD+ compared to NADP+ and the wild-type enzyme) [Gmelch 2020]; S206K/M262I (site-directed mutagenesis, the mutation results in increased activity with NAD+ compared to NADP+ and the wild-type enzyme) [Gmelch 2020]
pH optimum in Thermoplasma acidophilum: 7.3 (assay at) [Gmelch 2020]
Thermal stability in Thermoplasma acidophilum: 7-9.5 °C (Tm of wild-type enzyme) [Gmelch 2020]; 72.5 °C (Tm of mutant D176S/S206K/M262I/W271Y/W275V) [Gmelch 2020]; 78.5 °C (Tm of mutant D176S/S206K/M262I) [Gmelch 2020]
Application in Thermoplasma acidophilum: synthesis (the aldehyde dehydrogenase from Thermoplasma acidophilum implemented as a key enzyme in a synthetic cellfree reaction cascade for the production of alcohols. Thermoplasma acidophilum enzyme TaALDH matches the cascade equirements regarding temperature stability, efficient heterologous expression in Escherichia coli, and exclusive activity for D-glyceraldehyde (not active on acetaldehyde). The remaining drawback is its cofactor preference toward NADP+ resulting in high KM for NAD+ and a rather low overall activity under cascade conditions) [Gmelch 2020]
Names used in Thermoplasma acidophilum: ALDH [Gmelch 2020]; Ta0439 [Gmelch 2020]; TaAlDH [Gmelch 2020]

References:
[Vandecasteele 1982] Vandecasteele, J.P.; Guerrillot, L. Aldehyde dehydrogenases from Pseudomonas aeruginosa (1982), Methods Enzymol., 89, 484-490.
[Guerrillot 1977] Guerrillot, L.; Vandecasteele, J.P. Purification and characterization of two aldehyde dehydrogenases from Pseudomonas aeruginosa (1977), Eur. J. Biochem., 81, 185-192.
[Aurich 1987] Aurich, H.; Sorger, H.; Bergmann, R.; Lasch, J. Kinetics of membrane-bound aldehyde dehydrogenase from Acinetobacter calcoaceticus (1987), Biol. Chem. Hoppe-Seyler, 368, 101-109.
[Aurich 1985a] Aurich, H.; Sorger, H.; Bergmann, R.; Lasch, J.; Koelsch, R. Wechselwirkungen der Aldehyddehydrogenase aus Acinetobacter calcoaceticus mit Membranlipiden. 1. Einflu¯ von Detergentien, Proteinasen und Phospholipasen auf die Solubilisierung und Aktivitaet des Enzyms (1985), J. Basic Microbiol., 25, 623-629.
[Aurich 1985b] Aurich, H.; Bergmann, R.; Lasch, J.; Koelsch, R.; Sorger, H. Wechselwirkungen der Aldehyddehydrogenase aus Acinetobacter calcoaceticus mit Membranlipiden. 2. Rekonstitution in kuenstlichen Membranvesikeln (1985), J. Basic Microbiol., 25, 631-636.
[Muraoka 1980] Muraoka, H.; Watabe, Y.; Ogasawara, N.; Takahashi, H. Purification and properties of five NADP-dependent aldehyde dehydrogenases from Acetobacter aceti (1980), J. Ferment. Technol., 58, 501-507.
[Adachi 1980] Adachi, O.; Matsushita, K.; Shinagawa, E.; Ameyama, M. Crystallization and properties of NADP-dependent aldehyde dehydrogenase from Gluconobacter melanogenus (1980), Agric. Biol. Chem., 44, 155-164.
[Seegmiller 1953] Seegmiller, J.E. Triphosphopyridine nucleotide-linked aldehyde dehydrogenase from yeast (1953), J. Biol. Chem., 201, 629-637.
[Jacobson 1974] Jacobson, M.K.; Bernofsky, C. Mitochondrial acetaldehyde dehydrogenase from Saccharomyces cerevisiae (1974), Biochim. Biophys. Acta, 350, 277-291.
[Dickinson 1996] Dickinson, F.M. The purification and some properties of the Mg(2+)-activated cytosolic aldehyde dehydrogenase of Saccharomyces cerevisiae (1996), Biochem. J., 315, 393-399.
[Estey 2007] Estey, T.; Piatigorsky, J.; Lassen, N.; Vasiliou, V. ALDH3A1: a corneal crystallin with diverse functions (2007), Exp. Eye Res., 84, 3-12.
[Short 2006] Short, D.M.; Lyon, R.; Watson, D.G.; Barski, O.A.; McGarvie, G.; Ellis, E.M. Metabolism of trans, trans-muconaldehyde, acytotoxic metabolite of benzene, in mouse liver by alcohol dehydrogenase Adh1 and aldehyde reductase AKR1A4 (2006), Toxicol. Appl. Pharmacol., 210, 163-170.
[Lassen 2007] Lassen, N.; Bateman, J.B.; Estey, T.; Kuszak, J.R.; Nees, D.W.; Piatigorsky, J.; Duester, G.; Day, B.J.; Huang, J.; Hines, L.M.; Vasiliou, V. Multiple and additive functions of ALDH3A1 and ALDH1A1: cataract phenotype and ocular oxidative damage in Aldh3a1(-/-)/Aldh1a1(-/-) knock-out mice (2007), J. Biol. Chem., 282, 25668-25676.
[Mihasan 2013] Mihasan, M.; Stefan, M.; Hritcu, L.; Artenie, V.; Brandsch, R. Evidence of a plasmid-encoded oxidative xylose-catabolic pathway in Arthrobacter nicotinovorans pAO1 (2013), Res. Microbiol., 164, 22-30.
[Mukhopadhyay 2013] Mukhopadhyay, A.; Wei, B.; Weiner, H. Mitochondrial NAD dependent aldehyde dehydrogenase either from yeast or human replaces yeast cytoplasmic NADP dependent aldehyde dehydrogenase for the aerobic growth of yeast on ethanol (2013), Biochim. Biophys. Acta, 1830, 3391-3398.
[Zhang 2020] Zhang, Y.; Wang, M.; Lin, H. A regulatory cysteine residue mediates reversible inactivation of NAD+-dependent aldehyde dehydrogenases to promote oxidative stress response (2020), ACS Chem. Biol., 15, 28-32 .
[Gmelch 2020] Gmelch, T.J.; Sperl, J.M.; Sieber, V. Molecular dynamics analysis of a rationally designed aldehyde dehydrogenase gives insights into improved activity for the non-native cofactor NAD (2020), ACS Synth. Biol., 9, 920-929 .
[Lee 2018] Lee, S.; Park, D.J.; Yoon, J.; Bang, S.H.; Kim, Y.H.; Min, J. Formaldehyde treatment using overexpressed aldehyde dehydrogenase 6 from recombinant Saccharomyces cerevisiae (2018), J. Nanosci. Nanotechnol., 18, 2979-2985 .